malonic acid
Caenorhabditis elegans, Comparative Toxicogenomics Database, MeSH C030290

Effects on cell and tissue processes:
- [malonic acid results in increased susceptibility to Rotenone] which affects ATP metabolic process, in Body Regions (PMID 33188857)
- [[malonic acid results in increased susceptibility to Rotenone] which affects ATP metabolic process] which results in decreased abundance of Adenosine Triphosphate, in Body Regions (PMID 33188857)
